Organism: Wolbachia sp. subsp. Brugia malayi (strain TRS)

Member: Phosphatidylglycerol--prolipoprotein diacylglyceryl transferase, gene lgt (Wbm0079), UniProt Q5GTK3, EC 2.5.1.145
  L-cysteinyl-[prolipoprotein] + a 1,2-diacyl-sn-glycero-3-phospho-(1'-sn-glycerol) = an S-1,2-diacyl-sn-glyceryl-L-cysteinyl-[prolipoprotein] + sn-glycerol 1-phosphate + H(+) [RHEA:56712]
  Location: Cell membrane; Multi-pass membrane protein
  Function: Catalyzes the transfer of the diacylglyceryl group from phosphatidylglycerol to the sulfhydryl group of the N-terminal cysteine of a prolipoprotein, the first step in the formation of mature lipoproteins.
  Evidence for the pathway: by sequence model

Pathway: lipoprotein biosynthesis (diacylglyceryl transfer) (protein modification) in Wolbachia sp. subsp. Brugia malayi (strain TRS).
